Dissolution of Fibrin Clot

Organism: Homo sapiens
Source: Reactome R-HSA-75205; GO: fibrinolysis (GO:0042730)

Parent pathway: Hemostasis

The crosslinked fibrin multimers in a clot are broken down to soluble polypeptides by plasmin, a serine protease. Plasmin can be generated from its inactive precursor plasminogen and recruited to the site of a fibrin clot in two ways, by interaction with tissue plasminogen activator at the surface of a fibrin clot, and by interaction with urokinase plasminogen activator at a cell surface. The first mechanism appears to be the major one responsible for the dissolution of clots within blood vessels. The second, although capable of mediating clot dissolution, may normally play a major role in tissue remodeling, cell migration, and inflammation (Chapman 1997; Lijnen 2001).
Clot dissolution is regulated in two ways. First, efficient plasmin activation and fibrinolysis occur only in complexes formed at the clot surface or on a cell membrane - proteins free in the blood are inefficient catalysts and are rapidly inactivated. Second, both plasminogen activators and plasmin itself are inactivated by specific serpins, proteins that bind to serine proteases to form stable, enzymatically inactive complexes (Kohler and Grant 2000).
These events are outlined in the drawing: black arrows connect the substrates (inputs) and products (outputs) of individual reactions, and blue lines connect output activated enzymes to the other reactions that they catalyze.
Evidence (PubMed): 11460480, 9330876, 10853003

Steps, following the curated links (steps without a link are placed after those that make their inputs):

Step 1. crosslinked fibrin multimer + tissue plasminogen activator (one-chain) -> crosslinked fibrin multimer:tissue plasminogen activator (one-chain)
The first step in the dissolution of a fibrin clot is the association of the one-chain form of tissue plasminogen activator with fibrin.
Inputs: PLAT(36-562) + fibrin multimer, crosslinked
Outputs: fibrin multimer, crosslinked:tissue plasminogen activator (one-chain)
Location: extracellular region
Where:
  fibrin multimer, crosslinked:tissue plasminogen activator (one-chain) = complex of PLAT(36-562), fibrin multimer, crosslinked
Evidence (PubMed): 2962641, 7199524, 6433976
Follows, from another pathway: fibrin multimer -> fibrin multimer, crosslinked + NH4+ (in Fibrin formation)
Next: step 2, step 4

Step 2. fibrin multimer, crosslinked:tissue plasminogen activator (one-chain) + plasminogen activator inhibitor 1 -> fibrin multimer, crosslinked:tissue plasminogen activator (one-chain):plasminogen activator inhibitor 1
Plasminogen activator inhibitor 1, a serpin, binds to fibrin-associated tissue plasminogen activator. The resulting stable complex remains associated with fibrin but cannot activate plasminogen (Wagner et al. 1989). The importance of this step in the regulation of clot dissolution in vivo is indicated by the occurence of thrombosis in individuals with abnormally little tissue plasminogen activator or abnormally much plasminogen activator inhibitor (Juhan-Vague et al. 1987).
Inputs: SERPINE1 + fibrin multimer, crosslinked:tissue plasminogen activator (one-chain)
Outputs: fibrin multimer, crosslinked:tissue plasminogen activator (one-chain):plasminogen activator inhibitor 1
Location: extracellular region
Catalyst: SERPINE1-like proteins, serine-type endopeptidase inhibitor activity
Where:
  fibrin multimer, crosslinked:tissue plasminogen activator (one-chain):plasminogen activator inhibitor 1 = complex of SERPINE1, fibrin multimer, crosslinked:tissue plasminogen activator (one-chain)
  SERPINE1-like proteins = any of SERPINE1, SERPINE2
Evidence (PubMed): 2503541, 3109059

Step 3. histidine-rich glycoprotein:plasminogen <-> histidine-rich glycoprotein + plasminogen
Plasminogen reversibly binds histidine-rich glycoprotein (HRG). The resulting complex interacts poorly with fibrin, suggesting that HRG might have an anti-fibrinolytic (clot-stabilizing) effect in vivo (Lijnen et al. 1980). Consistent with this suggestion, individuals with chronically reduced plasma HRG concentrations are susceptible to thrombosis (Shigekiyo et al. 1998).
Inputs: histidine-rich glycoprotein:plasminogen
Outputs: PLG(20-810) + HRG
Location: extracellular region
Where:
  histidine-rich glycoprotein:plasminogen = complex of PLG(20-810), HRG
Evidence (PubMed): 9414276, 3011081, 6448849
Next: step 4

Step 4. crosslinked fibrin multimer:tissue plasminogen activator (one-chain) + plasminogen -> crosslinked fibrin multimer:tissue plasminogen activator (one-chain):plasminogen
Plasminogen associates with tissue plasminogen activator bound to fibrin.
Inputs: PLG(20-810) + fibrin multimer, crosslinked:tissue plasminogen activator (one-chain)
Outputs: fibrin multimer, crosslinked:tissue plasminogen activator (one-chain):plasminogen
Location: extracellular region
Where:
  fibrin multimer, crosslinked:tissue plasminogen activator (one-chain):plasminogen = complex of PLG(20-810), fibrin multimer, crosslinked:tissue plasminogen activator (one-chain)
Evidence (PubMed): 7199524, 2318848
Next: step 5

Step 5. crosslinked fibrin multimer:tissue plasminogen activator (one-chain):plasminogen -> crosslinked fibrin multimer:tissue plasminogen activator (one-chain) + plasmin
Plasminogen bound to fibrin is cleaved and activated by tissue plasminogen activator also bound to the fibrin. The association of both plasminogen and tissue plasminogen activator with a fibrin clot juxtaposes the two molecules, facilitating their interaction (Hoylaerts et al. 1982). Early studies suggested that tissue plasminogen activator itself might require activation (conversion to its two-chain form) before it could catalyze this reaction (e.g., Higgins and Vehar 1987). More recent work (Boose et al. 1989) indicates that the single-chain form of the molecule is catalytically active, although cleavage increases its activity and may thus serve to accelerate the later stages of fibrinolysis.
Annexin A2 (ANXA2) is a multicompartmental, multifunctional protein that forms a heterotetramer with its endothelial cell-surface binding partner protein S100-A10 (S100A10) (Rety et al. 1999). The tetramer is able to positively modulate tissue plasminogen activator-dependent activation of the fibrinolytic protease, plasmin from its plasminogen precursor (Luo et al. 2013, Hedhli et al. 2012).
Inputs: fibrin multimer, crosslinked:tissue plasminogen activator (one-chain):plasminogen
Outputs: fibrin multimer, crosslinked:tissue plasminogen activator (one-chain) + Plasmin
Location: extracellular region
Catalyst: fibrin multimer, crosslinked:tissue plasminogen activator (one-chain):plasminogen, serine-type endopeptidase activity (active unit: PLAT(36-562)) (EC 3.4.21.-)
Positive regulators: ANXA2:S100A10 tetramer [external side of plasma membrane]
Where:
  Plasmin = complex of PLG(20-580), PLG(581-810)
  ANXA2:S100A10 tetramer = complex of 2 ANXA2, 2 S100A10
Evidence (PubMed): 23193360, 2962641, 7199524, 9886297, 23483454, 2496749
Next: step 6, step 9, step 18

Step 6. crosslinked fibrin multimer:tissue plasminogen activator (one-chain) -> crosslinked fibrin multimer:tissue plasminogen activator (two-chain)
Once plasmin has been activated, in the initial stage of the fibrinolysis process, it can catalyze the conversion of fibrin-bound tissue plasminogen activator (one-chain) to its more active two-chain form, increasing the rate at which additional plasminogen molecules can be activated.
Inputs: fibrin multimer, crosslinked:tissue plasminogen activator (one-chain)
Outputs: fibrin multimer, crosslinked:tissue plasminogen activator (two-chain)
Location: extracellular region
Catalyst: Plasmin, serine-type endopeptidase activity (EC 3.4.21.-)
Where:
  fibrin multimer, crosslinked:tissue plasminogen activator (two-chain) = complex of fibrin multimer, crosslinked, tissue plasminogen activator (two-chain)
  tissue plasminogen activator (two-chain) = complex of PLAT(36-310), PLAT(311-562)
Evidence (PubMed): 2962641, 2496749
Next: step 10, step 7

Step 7. crosslinked fibrin multimer:tissue plasminogen activator (two-chain) + plasminogen -> crosslinked fibrin multimer:tissue plasminogen activator (two-chain):plasminogen
At the beginning of this reaction, 1 molecule of 'plasminogen', and 1 molecule of 'fibrin multimer, crosslinked:tissue plasminogen activator (two-chain)' are present. At the end of this reaction, 1 molecule of 'fibrin multimer, crosslinked:tissue plasminogen activator (two-chain):plasminogen' is present.
This reaction takes place in the 'extracellular region'.
Inputs: PLG(20-810) + fibrin multimer, crosslinked:tissue plasminogen activator (two-chain)
Outputs: fibrin multimer, crosslinked:tissue plasminogen activator (two-chain):plasminogen
Location: extracellular region
Where:
  fibrin multimer, crosslinked:tissue plasminogen activator (two-chain):plasminogen = complex of PLG(20-810), fibrin multimer, crosslinked:tissue plasminogen activator (two-chain)
Evidence (PubMed): 2962641
Next: step 8

Step 8. crosslinked fibrin multimer:tissue plasminogen activator (two-chain):plasminogen -> crosslinked fibrin multimer:tissue plasminogen activator (two-chain) + plasmin
At the beginning of this reaction, 1 molecule of 'fibrin multimer, crosslinked:tissue plasminogen activator (two-chain):plasminogen' is present. At the end of this reaction, 1 molecule of 'plasmin', and 1 molecule of 'fibrin multimer, crosslinked:tissue plasminogen activator (two-chain)' are present.
This reaction takes place in the 'extracellular region' and is mediated by the 'plasminogen activator activity' of 'fibrin multimer, crosslinked:tissue plasminogen activator (two-chain):plasminogen'.
Inputs: fibrin multimer, crosslinked:tissue plasminogen activator (two-chain):plasminogen
Outputs: fibrin multimer, crosslinked:tissue plasminogen activator (two-chain) + Plasmin
Location: extracellular region
Catalyst: fibrin multimer, crosslinked:tissue plasminogen activator (two-chain):plasminogen, serine-type endopeptidase activity (active unit: tissue plasminogen activator (two-chain)) (EC 3.4.21.-)
Evidence (PubMed): 2962641, 2318848
Next: step 9, step 18

Step 9. alpha-2-antiplasmin + plasmin -> alpha-2-antiplasmin:plasmin
Plasmin binds the serpin alpha-2-antiplasmin, forming a stable and catalytically inactive complex. While several serpin proteins bind and inactivate plasmin in vitro, alpha-2-antiplasmin appears to be the only one with substantial plasmin-neutralizing activity in vivo (Moroi and Aoki 1976; Lijnen et al. 1987).
Inputs: SERPINF2 + Plasmin
Outputs: alpha-2-antiplasmin:plasmin
Location: extracellular region
Catalyst: SERPINF2, serine-type endopeptidase inhibitor activity
Where:
  alpha-2-antiplasmin:plasmin = complex of SERPINF2, Plasmin
Evidence (PubMed): 2440681, 134998

Step 10. fibrin multimer, crosslinked:tissue plasminogen activator (two-chain) + plasminogen activator inhibitor 1 -> fibrin multimer, crosslinked:tissue plasminogen activator (two-chain):plasminogen activator inhibitor 1
Plasminogen activator inhibitor 1, a serpin, binds to fibrin-associated tissue plasminogen activator. The resulting stable complex remains associated with fibrin but cannot activate plasminogen (Wagner et al. 1989). The importance of this step in the regulation of clot dissolution in vivo is indicated by the occurence of thrombosis in individuals with abnormally little tissue plasminogen activator or abnormally much plasminogen activator inhibitor (Juhan-Vague et al. 1987).
Inputs: SERPINE1 + fibrin multimer, crosslinked:tissue plasminogen activator (two-chain)
Outputs: fibrin multimer, crosslinked:tissue plasminogen activator (two-chain):plasminogen activator inhibitor 1
Location: extracellular region
Catalyst: SERPINE1-like proteins, serine-type endopeptidase inhibitor activity
Where:
  fibrin multimer, crosslinked:tissue plasminogen activator (two-chain):plasminogen activator inhibitor 1 = complex of SERPINE1, fibrin multimer, crosslinked:tissue plasminogen activator (two-chain)
Evidence (PubMed): 2503541, 3109059

Step 11. PLG(20-810) binds aprotinin
Fibrinolysis is the process that leads to the breakdown of blood clots by the action of the serine protease plasmin. Aprotinin is a competitive inhibitor of several serine proteases including plasmin (Sperzel & Huetter 2007). It is a monomeric polypeptide derived from bovine lung tissue. By inhibiting the formation of plasmin and thereby inhibiting fibrinolysis, aprotinin can be used to reduce bleeding during complex surgery (Mahdy & Webster 2004).
Aprotinin has been shown to display anti-SARS-CoV-2 activity against four viral isolates (Bojkova et al. 2020). Protease inhibitors such as aprotinin may prevent virus entry into host cells by preventing the cleavage of the spike protein by ceulluar proteases.
Inputs: BPTI (6570) + fibrin multimer, crosslinked:tissue plasminogen activator (one-chain):plasminogen
Outputs: PLG(20-810):aprotinin
Location: extracellular region
Where:
  PLG(20-810):aprotinin = complex of BPTI (6570), fibrin multimer, crosslinked:tissue plasminogen activator (one-chain):plasminogen
Evidence (PubMed): 17666018, 15277296, 33143316

Step 12. PLG(20-810) binds anti-fibrinolytics
The plasminogen inhibitors aminocaproic acid (Sun et al. 2002) and tranexamic acid (Sperzel & Huetter 2007, Cheng et al. 2014) can be administered to patients undergoing coronary artery bypass graft surgery to reduce bleeding.
Inputs: anti-fibrinolytics + fibrin multimer, crosslinked:tissue plasminogen activator (one-chain):plasminogen
Outputs: PLG(20-810):anti-fibrinolytics
Location: extracellular region
Where:
  anti-fibrinolytics = any of CL-65336, EACA
  CL-65336 = tranexamic acid [Guide to Pharmacology:6573]
  EACA = 6-aminocaproic acid [Guide to Pharmacology:6574]
  PLG(20-810):anti-fibrinolytics = complex of anti-fibrinolytics, fibrin multimer, crosslinked:tissue plasminogen activator (one-chain):plasminogen
Evidence (PubMed): 17666018, 12007600, 24900876

Step 13. plasminogen + histidine-rich glycoprotein -> plasminogen:histidine-rich glycoprotein
Extracellular plasminogen binds with high affinity to histidine-rich glycoprotein on the plasma membrane. Binding requires Zn++ in concentrations higher than those found in normal plasma, but that can be generated, e.g., by platelet activation (Jones et al. 2004).
Inputs: HRG [plasma membrane] + PLG(20-810) [extracellular region]
Outputs: PLG(20-810):HRG [plasma membrane]
Positive regulators: Zn2+ [extracellular region]
Where:
  PLG(20-810):HRG = complex of HRG, PLG(20-810)
Evidence (PubMed): 15220341
Next: step 15

Step 14. urokinase plasminogen activator + urokinase plasminogen activator receptor (uPAR) -> urokinase plasminogen activator:uPAR
The uncleaved (one-chain) form of urokinase plasminogen activator associates with urokinase plasminogen activator receptor (uPAR), forming a complex at the cell surface (Cubellis et al. 1986). The complex is anchored to the outer face of the plasma membrane by a glycophosphatidylinositol moiety at the carboxy terminus of uPAR (Behrendt et al. 1990; Ploug et al. 1991).
Inputs: PLAU(21-431) [extracellular region] + GPI-PLAUR [plasma membrane]
Outputs: PLAU(21-431):PI-PLAUR [plasma membrane]
Where:
  GPI-PLAUR: with glycine amide at 305
  PLAU(21-431):PI-PLAUR = complex of PLAU(21-431), GPI-PLAUR
Evidence (PubMed): 3023326, 2156852, 1846368
Next: step 15

Step 15. plasminogen:histidine-rich glycoprotein -> plasmin + histidine-rich glycoprotein (uPA [one-chain] catalyst)
Plasminogen, tethered to the cell surface by its association with histidine-rich glycoprotein, is cleaved and activated to plasmin by the action of urokinase plasminogen activator bound to uPAR, its cell-surface receptor. The association of both substrate and enzyme with the cell surface is necessary for the reaction to proceed efficiently (Ellis et al. 1991). While the one-chain form of urokinase plasminogen activator is lower than that of the two-chain form, it is still sufficient to initiate the process of plasmin activation (Ellis et al. 1989; Lijnen et al. 1986).
Inputs: PLG(20-810):HRG [plasma membrane]
Outputs: HRG [plasma membrane] + Plasmin [extracellular region]
Catalyst: PLAU(21-431):PI-PLAUR [plasma membrane], serine-type endopeptidase activity (active unit: PLAU(21-431)) (EC 3.4.21.-)
Evidence (PubMed): 2521625, 1829461, 2935528
Next: step 16, step 18

Step 16. urokinase plasminogen activator (one-chain):uPAR -> urokinase plasminogen activator (two-chain):uPAR
The small amount of plasmin generated by the activity of the one-chain form of urokinase plasminogen activator in turn cleaves urokinase plasminogen activator, converting it to its substantially more active two-chain form (Cubellis et al. 1986; Lijnen et al. 1991).
Inputs: PLAU(21-431):PI-PLAUR
Outputs: PI-PLAUR:PLAU(21-177):PLAU(179-431)
Location: plasma membrane
Catalyst: Plasmin [extracellular region], serine-type endopeptidase activity (EC 3.4.21.-)
Where:
  PI-PLAUR:PLAU(21-177):PLAU(179-431) = complex of PLAU(21-177):PLAU(179-431), GPI-PLAUR
  PLAU(21-177):PLAU(179-431) = complex of PLAU(21-177), PLAU(179-431)
Evidence (PubMed): 3023326, 2935528
Next: step 17, step 21, step 20

Step 17. plasminogen:histidine-rich glycoprotein -> plasmin + histidine-rich glycoprotein (uPA [two-chain] catalyst)
Plasminogen, tethered to the cell surface by its association with histidine-rich glycoprotein, is rapidly cleaved and activated to plasmin by the action of urokinase plasminogen activator(two-chain form) bound to uPAR, its cell-surface receptor. The association of both substrate and enzyme with the cell surface is necessary for the reaction to proceed efficiently (Ellis et al. 1989, 1991).
Inputs: PLG(20-810):HRG [plasma membrane]
Outputs: HRG [plasma membrane] + Plasmin [extracellular region]
Catalyst: PI-PLAUR:PLAU(21-177):PLAU(179-431) [plasma membrane], serine-type endopeptidase activity (active unit: PLAU(21-177):PLAU(179-431)) (EC 3.4.21.-)
Evidence (PubMed): 2521625, 1829461
Next: step 18

Step 18. fibrin multimer, crosslinked -> fibrin digestion products (plasmin)
Plasmin, generated at the surfaces of the fibrin clot by tissue plasminogen activator or at the surfaces of cells by urokinase plasminogen activator, catalyzes the hydrolysis of fibrin to soluble fragments (Chapman 1997).
Inputs: fibrin multimer, crosslinked
Outputs: fibrin digestion products (plasmin)
Location: extracellular region
Catalyst: Plasmin, serine-type endopeptidase activity (EC 3.4.21.-)
Evidence (PubMed): 9330876, 2318848

Step 19. histidine-rich glycoprotein + plasminogen <-> histidine-rich glycoprotein:plasminogen
Plasminogen reversibly binds histidine-rich glycoprotein (HRG). The resulting complex interacts poorly with fibrin, suggesting that HRG might have an anti-fibrinolytic (clot-stabilizing) effect in vivo (Lijnen et al. 1980). Consistent with this suggestion, individuals with chronically reduced plasma HRG concentrations are susceptible to thrombosis (Shigekiyo et al. 1998).
Inputs: PLG(20-810) + HRG
Outputs: histidine-rich glycoprotein:plasminogen
Location: extracellular region
Evidence (PubMed): 9414276, 3011081, 6448849

Step 20. urokinase plasminogen activator (two-chain):uPAR + plasminogen activator inhibitor 2 (PAI-2) -> PAI-2:urokinase plasminogen activator (two-chain):uPAR
Activated (two-chain) urokinase plasminogen activator binds plasminogen activator inhibitor 2, a serpin, to form a stable, inactive complex that remains associated with uPAR on the plasma membrane (Estreicher et al. 1990; Kruithof et al. 1986).
Inputs: PI-PLAUR:PLAU(21-177):PLAU(179-431) [plasma membrane] + SERPINB2 [extracellular region]
Outputs: PI-PLAUR:PLAU(21-177):PLAU(179-431):SERPINE1:SERPINB2 [plasma membrane]
Catalyst: SERPINB2,6,8 [plasma membrane], serine-type endopeptidase inhibitor activity
Where:
  PI-PLAUR:PLAU(21-177):PLAU(179-431):SERPINE1:SERPINB2 = complex of SERPINB2, PI-PLAUR:PLAU(21-177):PLAU(179-431)
  SERPINB2,6,8 = any of SERPINB2, SERPINB6, SERPINB8
Evidence (PubMed): 2166055, 3090045

Step 21. urokinase plasminogen activator (two-chain):uPAR + plasminogen activator inhibitor 1 (PAI-1) -> PAI-1:urokinase plasminogen activator (two-chain):uPAR
Activated (two-chain) urokinase plasminogen activator binds plasminogen activator inhibitor 1, a serpin, to form a stable, inactive complex that remains associated with uPAR on the plasma membrane (Cubellis et al. 1989).
Inputs: PI-PLAUR:PLAU(21-177):PLAU(179-431) [plasma membrane] + SERPINE1 [extracellular region]
Outputs: PI-PLAUR:PLAU(21-177):PLAU(179-431):SERPINE1 [plasma membrane]
Catalyst: SERPINE1-like proteins [plasma membrane], serine-type endopeptidase inhibitor activity
Where:
  PI-PLAUR:PLAU(21-177):PLAU(179-431):SERPINE1 = complex of PI-PLAUR:PLAU(21-177):PLAU(179-431), SERPINE1
Evidence (PubMed): 2544876

Members (14): 6570, ANXA2, HRG, PLAT, PLAU, PLAUR, PLG, S100A10, SERPINB2, SERPINB6, SERPINB8, SERPINE1, SERPINE2, SERPINF2